RHEA:38679: sphinganine(in) + ATP + H2O = sphinganine(out) + ADP + phosphate + H(+)

Left side:
- sphinganine [sphinganine(1+)] (inside): CHEBI:57817; formula C18H40NO2, charge 1; SMILES CCCCCCCCCCCCCCC[C@@H](O)[C@@H]([NH3+])CO
- ATP [ATP(4−)]: CHEBI:30616; formula C10H12N5O13P3, charge -4; SMILES Nc1ncnc2c1ncn2[C@@H]1O[C@H](COP(=O)([O-])OP(=O)([O-])OP(=O)([O-])[O-])[C@@H](O)[C@H]1O
- H2O [water]: CHEBI:15377; formula H2O, charge 0; SMILES O
Right side:
- sphinganine [sphinganine(1+)] (outside): CHEBI:57817; formula C18H40NO2, charge 1; SMILES CCCCCCCCCCCCCCC[C@@H](O)[C@@H]([NH3+])CO
- ADP [ADP(3−)]: CHEBI:456216; formula C10H12N5O10P2, charge -3; SMILES Nc1ncnc2c1ncn2[C@@H]1O[C@H](COP(=O)([O-])OP(=O)([O-])[O-])[C@@H](O)[C@H]1O
- phosphate [hydrogenphosphate]: CHEBI:43474; formula HO4P, charge -2; SMILES O=P([O-])([O-])O
- H(+) [hydron]: CHEBI:15378; formula H, charge 1; SMILES [H+]
Reaction SMILES (left to right): CCCCCCCCCCCCCCC[C@@H](O)[C@@H]([NH3+])CO.NC1=NC=NC2=C1N=CN2[C@@H]1O[C@H](COP(=O)([O-])OP(=O)([O-])OP(=O)([O-])[O-])[C@@H](O)[C@H]1O.[H]O[H]>>CCCCCCCCCCCCCCC[C@@H](O)[C@@H]([NH3+])CO.NC1=NC=NC2=C1N=CN2[C@@H]1O[C@H](COP(=O)([O-])OP(=O)([O-])[O-])[C@@H](O)[C@H]1O.O=P([O-])([O-])O.[H+]
Status: approved, transport across a membrane, chemically balanced.

Literature: PMID:12034738
